Increased, blood uric acid concentration leads to Increase, Oxidative Stress
Key event relationship 3263, AOP-Wiki
Upstream event: Increased, blood uric acid concentration
Downstream event: Increase, Oxidative Stress

Part of:
- Organic anion transporter (OAT1) inhibition leading to renal failure and mortality (AOP 138)
- Cyclooxygenase 1 (COX1) inhibition leading to renal failure and mortality (AOP 177)